Pentose phosphate pathway in Salmonella paratyphi A (strain ATCC 9150 / SARB42)

Class: Carbohydrate degradation

Sub-pathway: D-ribose 5-phosphate from D-ribulose 5-phosphate (non-oxidative stage)
Step 1 of 1: Ribose-5-phosphate isomerase A, gene rpiA (SPA2934), UniProt Q5PJH1, EC 5.3.1.6
  aldehydo-D-ribose 5-phosphate = D-ribulose 5-phosphate [RHEA:14657]
  Function: Catalyzes the reversible conversion of ribose-5-phosphate to ribulose 5-phosphate.
  Evidence for the pathway: by sequence model

Sub-pathway: D-glyceraldehyde 3-phosphate and beta-D-fructose 6-phosphate from D-ribose 5-phosphate and D-xylulose 5-phosphate (non-oxidative stage)
Step 2 of 3: Transaldolase 1, gene tal1 (SPA0007), UniProt Q5PDM6, EC 2.2.1.2
  D-sedoheptulose 7-phosphate + D-glyceraldehyde 3-phosphate = D-erythrose 4-phosphate + beta-D-fructose 6-phosphate [RHEA:17053]
  Location: Cytoplasm
  Function: Transaldolase involved in the non-oxidative phase in the pentose phosphate pathway. Catalyzes the reversible conversion of sedoheptulose-7-phosphate and D-glyceraldehyde 3-phosphate into erythrose-4-phosphate and beta-D-fructose 6-phosphate. Transaldolase is important for the balance of metabolites in the pentose-phosphate pathway.
  Evidence for the pathway: by sequence model
Step 2 of 3: Transaldolase 2, gene tal2 (SPA0396), UniProt Q5PCU4, EC 2.2.1.2
  D-sedoheptulose 7-phosphate + D-glyceraldehyde 3-phosphate = D-erythrose 4-phosphate + beta-D-fructose 6-phosphate [RHEA:17053]
  Location: Cytoplasm
  Function: Transaldolase involved in the non-oxidative phase in the pentose phosphate pathway. Catalyzes the reversible conversion of sedoheptulose-7-phosphate and D-glyceraldehyde 3-phosphate into erythrose-4-phosphate and beta-D-fructose 6-phosphate. Transaldolase is important for the balance of metabolites in the pentose-phosphate pathway.
  Evidence for the pathway: by sequence model

Sub-pathway: D-ribulose 5-phosphate from D-glucose 6-phosphate (oxidative stage)
Step 2 of 3: 6-phosphogluconolactonase, gene pgl (SPA1967), UniProt Q5PG56, EC 3.1.1.31
  6-phospho-D-glucono-1,5-lactone + H2O = 6-phospho-D-gluconate + H(+) [RHEA:12556]
  Evidence for the pathway: by sequence model
